Reaction: H2O + Cytidine monophosphate-guanosine <-> Cytidine 3'-phosphate + Guanosine (SABIO-RK)

Balaenoptera physalus: pancreatic ribonuclease (EC 4.6.1.18). Source: A comparative study of several pancreatic ribonucleases: cleavage of dinucleoside phosphates and nucleoside cyclic phosphates (PMID 5724562).
  - Cytidine monophosphate-guanosine + H2O => Guanosine + Cytidine 3'-phosphate; tissue pancreas; rate law Michaelis-Menten; pH 7; Vmax 142.5 mol/s, concentration(Cytidine monophosphate-guanosine) 0.0004 to 0.002 M, Km(Cytidine monophosphate-guanosine) 0.00043 M
  - H2O + Cytidine monophosphate-guanosine => Guanosine + Cytidine 3'-phosphate; tissue pancreas; rate law Michaelis-Menten; pH 7; Vmax 119.2 mol/s, Km(Cytidine monophosphate-guanosine) 0.00043 M, concentration(Cytidine monophosphate-guanosine) 0.0004 to 0.002 M
Bos taurus: pancreatic ribonuclease (EC 4.6.1.18), RNASE1 (P61823). Source: A comparative study of several pancreatic ribonucleases: cleavage of dinucleoside phosphates and nucleoside cyclic phosphates (PMID 5724562).
  - H2O + Cytidine monophosphate-guanosine => Cytidine 3'-phosphate + Guanosine; tissue pancreas; rate law Michaelis-Menten; pH 7; Km(Cytidine monophosphate-guanosine) 0.00044 M, concentration(Cytidine monophosphate-guanosine) 0.0004 to 0.002 M, Vmax 103.7 mol/s
Equus caballus: pancreatic ribonuclease (EC 4.6.1.18), RNASE1 (P00674). Source: A comparative study of several pancreatic ribonucleases: cleavage of dinucleoside phosphates and nucleoside cyclic phosphates (PMID 5724562).
  - Cytidine monophosphate-guanosine + H2O => Guanosine + Cytidine 3'-phosphate; tissue pancreas; rate law Michaelis-Menten; pH 7; Km(Cytidine monophosphate-guanosine) 0.00023 M, concentration(Cytidine monophosphate-guanosine) 0.0004 to 0.002 M, Vmax 55.67 mol/s
  - H2O + Cytidine monophosphate-guanosine => Cytidine 3'-phosphate + Guanosine; tissue pancreas; rate law Michaelis-Menten; pH 7; concentration(Cytidine monophosphate-guanosine) 0.0004 to 0.002 M, Vmax 33 mol/s, Km(Cytidine monophosphate-guanosine) 0.00014 M
Sus scrofa: pancreatic ribonuclease (EC 4.6.1.18), RNASE1 (P00671). Source: A comparative study of several pancreatic ribonucleases: cleavage of dinucleoside phosphates and nucleoside cyclic phosphates (PMID 5724562).
  - H2O + Cytidine monophosphate-guanosine => Guanosine + Cytidine 3'-phosphate; tissue pancreas; rate law Michaelis-Menten; pH 7; Km(Cytidine monophosphate-guanosine) 0.00025 M, concentration(Cytidine monophosphate-guanosine) 0.0004 to 0.002 M, Vmax 42 mol/s